An enzyme

## Reaction
  carbendazim + H2O = 2-aminobenzimidazole + CO2 + methanol (overall reaction)
  (1a) carbendazim + H2O = N-(1H-1,3-benzodiazol-2-yl)carbamate + methanol
  (1b) N-(1H-1,3-benzodiazol-2-yl)carbamate = 2-aminobenzimidazole + CO2 (spontaneous)

## Reactions in KEGG
  Carbendazim + H2O <=> 2-Aminobenzimidazole + CO2 + Methanol (R13238)
  Carbendazim + H2O <=> N-(1H-1,3-Benzodiazol-2-yl)carbamate + Methanol (R13239)
  N-(1H-1,3-Benzodiazol-2-yl)carbamate <=> 2-Aminobenzimidazole + CO2 (R13240)

## Substrates
  carbendazim; H2O; N-(1H-1,3-benzodiazol-2-yl)carbamate

## Products
  2-aminobenzimidazole; CO2; methanol; N-(1H-1,3-benzodiazol-2-yl)carbamate

The enzyme described above: carbendazim hydrolysing esterase
EC 3.1.1.122
Class: Hydrolases > Acting on ester bonds > Carboxylic-ester hydrolases
Systematic name: carbendazim methanol hydrolase (decarboxylating)
Also called: mheI (gene name)

## Comment
  The enzyme, which is inducible in the soil bacterium Nocardioides sp. (strain SG-4G), catalyses the degradation of the fungicide carbendazim. Following hydrolysis of the carbamate ester, the carbamate decarboxylates spontaneously.

## Orthologs
  carbendazim hydrolysing esterase (mheI, K27193)

## History
  EC 3.1.1.122 created 2023

## References
  Pandey G et al. Cloning and biochemical characterization of a novel carbendazim (methyl-1H-benzimidazol-2-ylcarbamate)-hydrolyzing esterase from the newly isolated Nocardioides sp. strain SG-4G and its potential for use in enzymatic bioremediation. Appl Environ Microbiol 76:2940-5 (2010) PMID:20228105
